Reaction catalysed:
- The recombinant enzyme cleaves synthetic substrates with Phe and Leu (better than Val) in P2, with high specificity constant (kcat/Km) comparable to that of cathepsin L

Swiss-Prot proteins (3 in 3 organisms):
- Drosophila melanogaster (Fruit fly): CtsF (Q9VN93)
- Homo sapiens (Human): CTSF (Q9UBX1)
- Mus musculus (Mouse): Ctsf (Q9R013)

This is EC 3.4.22.41, cathepsin F.
Class: Hydrolases (EC 3.-.-.-) > Acting on peptide bonds (peptidases) (EC 3.4.-.-) > Cysteine endopeptidases (EC 3.4.22.-)
Comments:
- The enzyme is unstable at neutral pH values and is inhibited by compound E-64.
- Belongs to peptidase family C1.
